L-ascorbate biosynthesis: steps and enzymes across species

Class: Cofactor biosynthesis. Curated in 6 organisms.

Members:
- L-gulono-1,4-lactone dehydrogenase (EC 1.1.2.-), 2 proteins: L-gulono-1,4-lactone + 2 Fe(III)-[cytochrome c] = L-ascorbate + 2 Fe(II)-[cytochrome c] + 3 H(+)
- L-galactono-1,4-lactone dehydrogenase, mitochondrial (EC 1.3.2.3), 2 proteins: L-galactono-1,4-lactone + 4 Fe(III)-[cytochrome c] = L-dehydroascorbate + 4 Fe(II)-[cytochrome c] + 5 H(+); L-gulono-1,4-lactone + 2 Fe(III)-[cytochrome c] = L-ascorbate + 2 Fe(II)-[cytochrome c] + 3 H(+)
- D-galacturonate reductase (EC 1.1.1.365), 1 protein: L-galactonate + NADP(+) = aldehydo-D-galacturonate + NADPH + H(+)
- Probable L-gulonolactone oxidase 1 (EC 1.1.3.8), 1 protein: L-gulono-1,4-lactone + O2 = L-ascorbate + H2O2 + H(+)
- L-gulonolactone oxidase 2 (EC 1.1.3.8), 1 protein: L-gulono-1,4-lactone + O2 = L-ascorbate + H2O2 + H(+)
- L-gulonolactone oxidase 3 (EC 1.1.3.8), 1 protein: L-gulono-1,4-lactone + O2 = L-ascorbate + H2O2 + H(+)
- Probable L-gulonolactone oxidase 4 (EC 1.1.3.8), 1 protein: L-gulono-1,4-lactone + O2 = L-ascorbate + H2O2 + H(+)
- L-gulonolactone oxidase 5 (EC 1.1.3.8), 1 protein: L-gulono-1,4-lactone + O2 = L-ascorbate + H2O2 + H(+)
- Probable L-gulonolactone oxidase 6 (EC 1.1.3.8), 1 protein: L-gulono-1,4-lactone + O2 = L-ascorbate + H2O2 + H(+)
- Probable truncated L-gulonolactone oxidase 7, mitochondrial (EC 1.1.3.8), 1 protein: L-gulono-1,4-lactone + O2 = L-ascorbate + H2O2 + H(+)
- L-galactono-1,4-lactone dehydrogenase 1, mitochondrial (EC 1.3.2.3), 1 protein: L-galactono-1,4-lactone + 4 Fe(III)-[cytochrome c] = L-dehydroascorbate + 4 Fe(II)-[cytochrome c] + 5 H(+)
- L-galactono-1,4-lactone dehydrogenase 2, mitochondrial (EC 1.3.2.3), 1 protein: L-galactono-1,4-lactone + 4 Fe(III)-[cytochrome c] = L-dehydroascorbate + 4 Fe(II)-[cytochrome c] + 5 H(+)
